Reactions and enzymes of one metabolic pathway
- 3-hydroxypropionyl-CoA dehydratase (EC 4.2.1.116); short-chain-enoyl-CoA hydratase (EC 4.2.1.150); enoyl-CoA hydratase (EC 4.2.1.17) [Homo sapiens HADHA, ECHS1, EHHADH; Mus musculus Hadha, Echs1, Ehhadh; Escherichia coli K-12 fadB, fadJ, paaF; Arabidopsis thaliana AIM1, ECHIA, At4g16800, MFP2; Bacillus subtilis subsp. subtilis str. 168 fadB]; medium-chain acyl-CoA dehydrogenase (EC 1.3.8.7) [Homo sapiens ACAD9, ACADL, ACADM; Mus musculus Acad9, Acadl, Acadm; Escherichia coli K-12 fadE]: a short-chain (3S)-3-hydroxyacyl-CoA = a short-chain trans-2-enoyl-CoA + H2O
   note: natural substrates
   ids: KEGG R03026; MetaCyc RXN-11667,RXN-15014; SABIO-RK 2876; BRENDA BR51003
- DELTA3-DELTA2-enoyl-CoA isomerase (EC 5.3.3.8) [Homo sapiens ECHS1, EHHADH, ECI1, ECI2; Mus musculus Echs1, Ehhadh, Eci1, Eci2, Eci3; Saccharomyces cerevisiae S288C ECI1; Escherichia coli K-12 fadB; Arabidopsis thaliana AIM1, ECI1, ECI2, ECI3, MFP2]: 3-cis-dodecenoyl-CoA = 2-trans-dodecenoyl-CoA
   note: natural substrates
   ids: KEGG R04100; MetaCyc RXN-7931; BRENDA BS1114
- 3-hydroxybutyryl-CoA dehydrogenase (EC 1.1.1.157) [Bacillus subtilis subsp. subtilis str. 168 mmgB]; 3-hydroxy-2-methylbutyryl-CoA dehydrogenase (EC 1.1.1.178) [Homo sapiens HSD17B10; Mus musculus Hsd17b10]; 3-hydroxyacyl-CoA dehydrogenase (EC 1.1.1.35) [Homo sapiens EHHADH, HSD17B10, HADH; Mus musculus Ehhadh, Hsd17b10, Hadh; Escherichia coli K-12 fadB, fadJ; Arabidopsis thaliana AIM1, MFP2; Bacillus subtilis subsp. subtilis str. 168 fadN]; acetoacetyl-CoA reductase (EC 1.1.1.36): (S)-3-hydroxybutyryl-CoA + NAD+ = acetoacetyl-CoA + NADH
   note: natural substrates
   ids: KEGG R01975; MetaCyc RXN-11662; SABIO-RK 2018; BRENDA BS188053
- long-chain-3-hydroxyacyl-CoA dehydrogenase (EC 1.1.1.211) [Homo sapiens HADHA; Mus musculus Hadha]; 3-hydroxyacyl-CoA dehydrogenase (EC 1.1.1.35) [Homo sapiens EHHADH, HSD17B10, HADH; Mus musculus Ehhadh, Hsd17b10, Hadh; Escherichia coli K-12 fadB, fadJ; Arabidopsis thaliana AIM1, MFP2; Bacillus subtilis subsp. subtilis str. 168 fadN]: 3-ketooctanoyl-CoA + NADH = (S)-3-hydroxyoctanoyl-CoA + NAD+
   note: natural substrates
   ids: KEGG R04745; MetaCyc RXN-20679; SABIO-RK 4401; BRENDA BS188060
- long-chain-3-hydroxyacyl-CoA dehydrogenase (EC 1.1.1.211) [Homo sapiens HADHA; Mus musculus Hadha]; 3-hydroxyacyl-CoA dehydrogenase (EC 1.1.1.35) [Homo sapiens EHHADH, HSD17B10, HADH; Mus musculus Ehhadh, Hsd17b10, Hadh; Escherichia coli K-12 fadB, fadJ; Arabidopsis thaliana AIM1, MFP2; Bacillus subtilis subsp. subtilis str. 168 fadN]: (S)-3-hydroxyhexanoyl-CoA + NAD+ = 3-oxohexanoyl-CoA + NADH + H+
   note: natural substrates
   ids: KEGG R04748; MetaCyc RXN-12570; SABIO-RK 4404; BRENDA BS188067
- long-chain-3-hydroxyacyl-CoA dehydrogenase (EC 1.1.1.211) [Homo sapiens HADHA; Mus musculus Hadha]; 3-hydroxyacyl-CoA dehydrogenase (EC 1.1.1.35) [Homo sapiens EHHADH, HSD17B10, HADH; Mus musculus Ehhadh, Hsd17b10, Hadh; Escherichia coli K-12 fadB, fadJ; Arabidopsis thaliana AIM1, MFP2; Bacillus subtilis subsp. subtilis str. 168 fadN]: (S)-3-hydroxydecanoyl-CoA + NAD+ = 3-ketodecanoyl-CoA + NADH
   note: natural substrates
   ids: KEGG R04743; MetaCyc RXN-12490; SABIO-RK 4399; BRENDA BS188068
- acetyl-CoA C-myristoyltransferase (EC 2.3.1.155) [Homo sapiens SCP2, ACAA1; Mus musculus Scp2, Acaa1a, Acaa1b]; acetyl-CoA C-acyltransferase (EC 2.3.1.16) [Homo sapiens HADHB, SCP2, ACAA1, ACAA2; Mus musculus Hadhb, Scp2, Acaa1a, Acaa1b, Acaa2; Saccharomyces cerevisiae S288C POT1; Escherichia coli K-12 fadA, fadI; Arabidopsis thaliana KAT1, PED1, KAT5; Bacillus subtilis subsp. subtilis str. 168 fadA]: 3-oxooctanoyl-CoA + CoA = acetyl-CoA + hexanoyl-CoA
   note: natural substrates
   ids: KEGG R04747; MetaCyc RXN-14277; SABIO-RK 4403; BRENDA BS189545
- acetyl-CoA C-myristoyltransferase (EC 2.3.1.155) [Homo sapiens SCP2, ACAA1; Mus musculus Scp2, Acaa1a, Acaa1b]; acetyl-CoA C-acyltransferase (EC 2.3.1.16) [Homo sapiens HADHB, SCP2, ACAA1, ACAA2; Mus musculus Hadhb, Scp2, Acaa1a, Acaa1b, Acaa2; Saccharomyces cerevisiae S288C POT1; Escherichia coli K-12 fadA, fadI; Arabidopsis thaliana KAT1, PED1, KAT5; Bacillus subtilis subsp. subtilis str. 168 fadA]: 3-oxodecanoyl-CoA + CoA = acetyl-CoA + octanoyl-CoA
   note: natural substrates
   ids: KEGG R03778; MetaCyc RXN-13617; SABIO-RK 3537; BRENDA BS189546
- short-chain-enoyl-CoA hydratase (EC 4.2.1.150); enoyl-CoA hydratase (EC 4.2.1.17) [Homo sapiens HADHA, ECHS1, EHHADH; Mus musculus Hadha, Echs1, Ehhadh; Escherichia coli K-12 fadB, fadJ, paaF; Arabidopsis thaliana AIM1, ECHIA, At4g16800, MFP2; Bacillus subtilis subsp. subtilis str. 168 fadB]; medium-chain-enoyl-CoA hydratase (EC 4.2.1.74): trans-2-hexenoyl-CoA + H2O = (3S)-3-hydroxyhexanoyl-CoA
   note: natural substrates
   ids: KEGG R04749; MetaCyc RXN-12567; SABIO-RK 4405; BRENDA BS2101
- enoyl-CoA hydratase (EC 4.2.1.17) [Homo sapiens HADHA, ECHS1, EHHADH; Mus musculus Hadha, Echs1, Ehhadh; Escherichia coli K-12 fadB, fadJ, paaF; Arabidopsis thaliana AIM1, ECHIA, At4g16800, MFP2; Bacillus subtilis subsp. subtilis str. 168 fadB]; medium-chain-enoyl-CoA hydratase (EC 4.2.1.74): trans-2-octenoyl-CoA + H2O = (3S)-3-hydroxyoctanoyl-CoA
   note: Acts in the reverse direction. With cis-compounds, yields (3R)-3-hydroxyacyl-CoA. cf. EC 4.2.1.74 long-chain-enoyl-CoA hydratase.; natural substrates
   ids: KEGG R04746; MetaCyc RXN-20678; SABIO-RK 4402; BRENDA BS2102
- enoyl-CoA hydratase (EC 4.2.1.17) [Homo sapiens HADHA, ECHS1, EHHADH; Mus musculus Hadha, Echs1, Ehhadh; Escherichia coli K-12 fadB, fadJ, paaF; Arabidopsis thaliana AIM1, ECHIA, At4g16800, MFP2; Bacillus subtilis subsp. subtilis str. 168 fadB]; medium-chain-enoyl-CoA hydratase (EC 4.2.1.74): trans-2-decenoyl-CoA + H2O = (3S)-3-hydroxydecanoyl-CoA
   note: Acts in the reverse direction. With cis-compounds, yields (3R)-3-hydroxyacyl-CoA. cf. EC 4.2.1.74 long-chain-enoyl-CoA hydratase.; natural substrates
   ids: KEGG R04744; MetaCyc RXN-13616; SABIO-RK 4400; BRENDA BS2103
- enoyl-CoA hydratase (EC 4.2.1.17) [Homo sapiens HADHA, ECHS1, EHHADH; Mus musculus Hadha, Echs1, Ehhadh; Escherichia coli K-12 fadB, fadJ, paaF; Arabidopsis thaliana AIM1, ECHIA, At4g16800, MFP2; Bacillus subtilis subsp. subtilis str. 168 fadB]; medium-chain-enoyl-CoA hydratase (EC 4.2.1.74): trans-2-dodecenoyl-CoA + H2O = (3S)-3-hydroxydodecanoyl-CoA
   note: natural substrates
   ids: KEGG R04170; MetaCyc RXN-20675; SABIO-RK 3890; BRENDA BS2104
- 4-coumarate-CoA ligase (EC 6.2.1.12) [Arabidopsis thaliana 4CL1, 4CL2, 4CL3, 4CL4, 4CLL1, 4CLL2, 4CLL3, 4CLL6, 4CLL8]; long-chain-fatty-acid-CoA ligase (EC 6.2.1.3) [Homo sapiens ACSBG1, ACSBG2, ACSL1, ACSL3, ACSL4, ACSL5, ACSL6, SLC27A1, SLC27A2, SLC27A3, SLC27A4, SLC27A5; Mus musculus Acsbg1, Acsbg2, Acsl1, Acsl3, Acsl4, Acsl5, Acsl6, Slc27a1, Slc27a2, Slc27a3, Slc27a4, Slc27a5; Saccharomyces cerevisiae S288C FAA1, FAA2, FAA3, FAA4; Escherichia coli K-12 fadD; Arabidopsis thaliana LACS1, LACS2, LACS3, LACS4, LACS5, LACS6, LACS7, LACS8, LACS9; Bacillus subtilis subsp. subtilis str. 168 lcfA, lcfB]; OPC-8:CoA ligase (EC 6.2.1.B3); firefly luciferase (EC 1.13.12.7): ATP + oleate + CoA = AMP + diphosphate + oleoyl-CoA
   note: natural substrates
   ids: MetaCyc RXN-9644,RXN0-7239; SABIO-RK 10317; BRENDA BS279
- long-chain-3-hydroxyacyl-CoA dehydrogenase (EC 1.1.1.211) [Homo sapiens HADHA; Mus musculus Hadha]; 3-hydroxyacyl-CoA dehydrogenase (EC 1.1.1.35) [Homo sapiens EHHADH, HSD17B10, HADH; Mus musculus Ehhadh, Hsd17b10, Hadh; Escherichia coli K-12 fadB, fadJ; Arabidopsis thaliana AIM1, MFP2; Bacillus subtilis subsp. subtilis str. 168 fadN]: (S)-3-Hydroxydodecanoyl-CoA + NAD+ <=> 3-Oxododecanoyl-CoA + NADH + H+
   note: natural substrates
   ids: KEGG R04741; MetaCyc RXN-20676
- short-chain acyl-CoA dehydrogenase (EC 1.3.8.1) [Homo sapiens ACADS, ACADSB, IVD; Mus musculus Acads, Acadsb, Ivd]: butanoyl-CoA + oxidized electron-transfer flavoprotein + H+ = crotonyl-CoA + reduced electron-transfer flavoprotein
   note: A flavoprotein (FAD). The enzyme catalyses the oxidation of saturated acyl-CoA thioesters to give a 2,3-unsaturated product by removal of the two pro-R-hydrogen atoms.; natural substrates, generic, protein
   ids: MetaCyc BUTYRYL-COA-DEHYDROGENASE-RXN
- medium-chain acyl-CoA dehydrogenase (EC 1.3.8.7) [Homo sapiens ACAD9, ACADL, ACADM; Mus musculus Acad9, Acadl, Acadm; Escherichia coli K-12 fadE]: decanoyl-CoA + oxidized electron-transfer flavoprotein + H+ = (2E)-dec-2-enoyl-CoA + reduced electron-transfer flavoprotein
   note: natural substrates, generic, protein
   ids: MetaCyc RXN-13615
- medium-chain acyl-CoA dehydrogenase (EC 1.3.8.7) [Homo sapiens ACAD9, ACADL, ACADM; Mus musculus Acad9, Acadl, Acadm; Escherichia coli K-12 fadE]: octanoyl-CoA + oxidized electron-transfer flavoprotein + H+ = (2E)-oct-2-enoyl-CoA + reduced electron-transfer flavoprotein
   note: natural substrates, generic, protein
   ids: MetaCyc RXN-14229
- medium-chain acyl-CoA dehydrogenase (EC 1.3.8.7) [Homo sapiens ACAD9, ACADL, ACADM; Mus musculus Acad9, Acadl, Acadm; Escherichia coli K-12 fadE]: hexanoyl-CoA + oxidized electron-transfer flavoprotein + H+ = (2E)-hexenoyl-CoA + reduced electron-transfer flavoprotein
   note: natural substrates, generic, protein
   ids: MetaCyc RXN-14278
- long-chain acyl-CoA dehydrogenase (EC 1.3.8.8) [Homo sapiens ACAD9, ACADL, ACADVL, ACAD11; Mus musculus Acad9, Acadl, Acadvl, Acad11; Escherichia coli K-12 fadE]: oleoyl-CoA + oxidized electron-transfer flavoprotein + H+ = (2E,9Z)-octadecenoyl-CoA + reduced electron-transfer flavoprotein
   note: natural substrates, generic, protein
   ids: MetaCyc RXN-17775
- long-chain acyl-CoA dehydrogenase (EC 1.3.8.8) [Homo sapiens ACAD9, ACADL, ACADVL, ACAD11; Mus musculus Acad9, Acadl, Acadvl, Acad11; Escherichia coli K-12 fadE]: (7Z)-hexadecenoyl-CoA + oxidized electron-transfer flavoprotein + H+ = (2E,7Z)-hexadecenoyl-CoA + reduced electron-transfer flavoprotein
   note: natural substrates, generic, protein
   ids: MetaCyc RXN-17779
- long-chain acyl-CoA dehydrogenase (EC 1.3.8.8) [Homo sapiens ACAD9, ACADL, ACADVL, ACAD11; Mus musculus Acad9, Acadl, Acadvl, Acad11; Escherichia coli K-12 fadE]: (5Z)-tetradecenoyl-CoA + oxidized electron-transfer flavoprotein + H+ = (2E,5Z)-tetradecenoyl-CoA + reduced electron-transfer flavoprotein
   note: natural substrates, generic, protein
   ids: MetaCyc RXN-17783
- long-chain-3-hydroxyacyl-CoA dehydrogenase (EC 1.1.1.211) [Homo sapiens HADHA; Mus musculus Hadha]; 3-hydroxyacyl-CoA dehydrogenase (EC 1.1.1.35) [Homo sapiens EHHADH, HSD17B10, HADH; Mus musculus Ehhadh, Hsd17b10, Hadh; Escherichia coli K-12 fadB, fadJ; Arabidopsis thaliana AIM1, MFP2; Bacillus subtilis subsp. subtilis str. 168 fadN]: (S)-3-hydroxy-(5Z)-tetradecenoyl-CoA + NAD+ = 3-oxo-(5Z)-tetradecenoyl-CoA + NADH + H+
   note: natural substrates
   ids: MetaCyc RXN-14393
- enoyl-CoA hydratase (EC 4.2.1.17) [Homo sapiens HADHA, ECHS1, EHHADH; Mus musculus Hadha, Echs1, Ehhadh; Escherichia coli K-12 fadB, fadJ, paaF; Arabidopsis thaliana AIM1, ECHIA, At4g16800, MFP2; Bacillus subtilis subsp. subtilis str. 168 fadB]: (S)-3-hydroxy-(5Z)-tetradecenoyl-CoA = (2E,5Z)-tetradecenoyl-CoA + H2O
   note: natural substrates
   ids: MetaCyc RXN0-5393
- acetyl-CoA C-acyltransferase (EC 2.3.1.16) [Homo sapiens HADHB, SCP2, ACAA1, ACAA2; Mus musculus Hadhb, Scp2, Acaa1a, Acaa1b, Acaa2; Saccharomyces cerevisiae S288C POT1; Escherichia coli K-12 fadA, fadI; Arabidopsis thaliana KAT1, PED1, KAT5; Bacillus subtilis subsp. subtilis str. 168 fadA]: (3Z)-dodec-3-enoyl-CoA + acetyl-CoA = 3-oxo-(5Z)-tetradecenoyl-CoA + coenzyme A
   note: natural substrates
   ids: MetaCyc RXN-14394
- enoyl-CoA hydratase (EC 4.2.1.17) [Homo sapiens HADHA, ECHS1, EHHADH; Mus musculus Hadha, Echs1, Ehhadh; Escherichia coli K-12 fadB, fadJ, paaF; Arabidopsis thaliana AIM1, ECHIA, At4g16800, MFP2; Bacillus subtilis subsp. subtilis str. 168 fadB]: (S)-3-hydroxy-(9Z)-octadecenoyl-CoA = (2E,9Z)-octadecenoyl-CoA + H2O
   note: natural substrates
   ids: MetaCyc RXN-17776
- 3-hydroxyacyl-CoA dehydrogenase (EC 1.1.1.35) [Homo sapiens EHHADH, HSD17B10, HADH; Mus musculus Ehhadh, Hsd17b10, Hadh; Escherichia coli K-12 fadB, fadJ; Arabidopsis thaliana AIM1, MFP2; Bacillus subtilis subsp. subtilis str. 168 fadN]: NAD+ + (S)-3-hydroxy-(9Z)-octadecenoyl-CoA = NADH + H+ + 3-oxo-(9Z)-octadecenoyl-CoA
   note: natural substrates
   ids: MetaCyc RXN-17777
- acetyl-CoA C-acyltransferase (EC 2.3.1.16) [Homo sapiens HADHB, SCP2, ACAA1, ACAA2; Mus musculus Hadhb, Scp2, Acaa1a, Acaa1b, Acaa2; Saccharomyces cerevisiae S288C POT1; Escherichia coli K-12 fadA, fadI; Arabidopsis thaliana KAT1, PED1, KAT5; Bacillus subtilis subsp. subtilis str. 168 fadA]: (7Z)-hexadecenoyl-CoA + acetyl-CoA = 3-oxo-(9Z)-octadecenoyl-CoA + coenzyme A
   note: natural substrates
   ids: MetaCyc RXN-17778
- enoyl-CoA hydratase (EC 4.2.1.17) [Homo sapiens HADHA, ECHS1, EHHADH; Mus musculus Hadha, Echs1, Ehhadh; Escherichia coli K-12 fadB, fadJ, paaF; Arabidopsis thaliana AIM1, ECHIA, At4g16800, MFP2; Bacillus subtilis subsp. subtilis str. 168 fadB]: (S)-3-hydroxy-(7Z)-hexadecenoyl-CoA = (2E,7Z)-hexadecenoyl-CoA + H2O
   note: natural substrates
   ids: MetaCyc RXN-17780
- 3-hydroxyacyl-CoA dehydrogenase (EC 1.1.1.35) [Homo sapiens EHHADH, HSD17B10, HADH; Mus musculus Ehhadh, Hsd17b10, Hadh; Escherichia coli K-12 fadB, fadJ; Arabidopsis thaliana AIM1, MFP2; Bacillus subtilis subsp. subtilis str. 168 fadN]: (S)-3-hydroxy-(7Z)-hexadecenoyl-CoA + NAD+ = 3-oxo-(7Z)-hexadecenoyl-CoA + NADH + H+
   note: natural substrates
   ids: MetaCyc RXN-17781
- acetyl-CoA C-acyltransferase (EC 2.3.1.16) [Homo sapiens HADHB, SCP2, ACAA1, ACAA2; Mus musculus Hadhb, Scp2, Acaa1a, Acaa1b, Acaa2; Saccharomyces cerevisiae S288C POT1; Escherichia coli K-12 fadA, fadI; Arabidopsis thaliana KAT1, PED1, KAT5; Bacillus subtilis subsp. subtilis str. 168 fadA]: (5Z)-tetradecenoyl-CoA + acetyl-CoA = 3-oxo-(7Z)-hexadecenoyl-CoA + coenzyme A
   note: natural substrates
   ids: MetaCyc RXN-17782
- acetyl-CoA C-myristoyltransferase (EC 2.3.1.155) [Homo sapiens SCP2, ACAA1; Mus musculus Scp2, Acaa1a, Acaa1b]; acetyl-CoA C-acyltransferase (EC 2.3.1.16) [Homo sapiens HADHB, SCP2, ACAA1, ACAA2; Mus musculus Hadhb, Scp2, Acaa1a, Acaa1b, Acaa2; Saccharomyces cerevisiae S288C POT1; Escherichia coli K-12 fadA, fadI; Arabidopsis thaliana KAT1, PED1, KAT5; Bacillus subtilis subsp. subtilis str. 168 fadA]; acetyl-CoA C-acetyltransferase (EC 2.3.1.9) [Homo sapiens ACAT2, ACAA1, ACAT1, ACAA2; Mus musculus Acat2, Acaa1a, Acaa1b, Acat1, Acaa2; Saccharomyces cerevisiae S288C ERG10; Escherichia coli K-12 atoB, yqeF; Arabidopsis thaliana ACCT1, ACCT2; Bacillus subtilis subsp. subtilis str. 168 mmgA]: 3-oxohexanoyl-CoA + CoA = acetyl-CoA + butyryl-CoA
   note: natural substrates
   ids: KEGG R01177; MetaCyc RXN-12565; SABIO-RK 1414; BRENDA BS189544
- acetyl-CoA C-myristoyltransferase (EC 2.3.1.155) [Homo sapiens SCP2, ACAA1; Mus musculus Scp2, Acaa1a, Acaa1b]; acetyl-CoA C-acyltransferase (EC 2.3.1.16) [Homo sapiens HADHB, SCP2, ACAA1, ACAA2; Mus musculus Hadhb, Scp2, Acaa1a, Acaa1b, Acaa2; Saccharomyces cerevisiae S288C POT1; Escherichia coli K-12 fadA, fadI; Arabidopsis thaliana KAT1, PED1, KAT5; Bacillus subtilis subsp. subtilis str. 168 fadA]; [acyl-carrier-protein] S-acetyltransferase (EC 2.3.1.38) [Homo sapiens FASN; Mus musculus Fasn; Saccharomyces cerevisiae S288C FAS1]; acetyl-CoA C-acetyltransferase (EC 2.3.1.9) [Homo sapiens ACAT2, ACAA1, ACAT1, ACAA2; Mus musculus Acat2, Acaa1a, Acaa1b, Acat1, Acaa2; Saccharomyces cerevisiae S288C ERG10; Escherichia coli K-12 atoB, yqeF; Arabidopsis thaliana ACCT1, ACCT2; Bacillus subtilis subsp. subtilis str. 168 mmgA]; hydroxymethylglutaryl-CoA reductase (NADPH) (EC 1.1.1.34) [Homo sapiens HMGCR; Mus musculus Hmgcr; Saccharomyces cerevisiae S288C HMG1, HMG2; Arabidopsis thaliana HMG1, HMG2]: 2 acetyl-CoA = CoA + acetoacetyl-CoA
   note: natural substrates
   ids: KEGG R00238; MetaCyc ACETYL-COA-ACETYLTRANSFER-RXN; SABIO-RK 531; BRENDA BR44092
- acetyl-CoA C-myristoyltransferase (EC 2.3.1.155) [Homo sapiens SCP2, ACAA1; Mus musculus Scp2, Acaa1a, Acaa1b]; acetyl-CoA C-acyltransferase (EC 2.3.1.16) [Homo sapiens HADHB, SCP2, ACAA1, ACAA2; Mus musculus Hadhb, Scp2, Acaa1a, Acaa1b, Acaa2; Saccharomyces cerevisiae S288C POT1; Escherichia coli K-12 fadA, fadI; Arabidopsis thaliana KAT1, PED1, KAT5; Bacillus subtilis subsp. subtilis str. 168 fadA]: 3-oxododecanoyl-CoA + CoA = acetyl-CoA + decanoyl-CoA
   note: natural substrates
   ids: KEGG R04742; MetaCyc RXN-14274; SABIO-RK 4398; BRENDA BS189547
- DELTA3-DELTA2-enoyl-CoA isomerase (EC 5.3.3.8) [Homo sapiens ECHS1, EHHADH, ECI1, ECI2; Mus musculus Echs1, Ehhadh, Eci1, Eci2, Eci3; Saccharomyces cerevisiae S288C ECI1; Escherichia coli K-12 fadB; Arabidopsis thaliana AIM1, ECI1, ECI2, ECI3, MFP2]: (2E,5Z)-tetradecenoyl-CoA = (3E,5Z)-tetradeca-3,5-dienoyl-CoA
   note: natural substrates
   ids: MetaCyc RXN0-5391; SABIO-RK 9711
-  (EC 3.1.2): (3E,5Z)-tetradeca-3,5-dienoyl-CoA + H2O = H+ + (3E,5Z)-tetradeca-3,5-dienoate + coenzyme A
   note: natural substrates
   ids: MetaCyc RXN0-5390
Gene names in square brackets are Swiss-Prot proteins with that EC number.

Pathway: oleate beta-oxidation (MetaCyc pathway; reactions matched in BKMS-react)